Pathway: molybdopterin biosynthesis
Organism: Thermococcus kodakarensis (strain ATCC BAA-918 / JCM 12380 / KOD1) (Pyrococcus kodakaraensis (strain KOD1))

Class: Cofactor biosynthesis

Member: Probable GTP 3',8-cyclase, gene moaA (TK2225), UniProt Q5JHN5, EC 4.1.99.22
  GTP + AH2 + S-adenosyl-L-methionine = (8S)-3',8-cyclo-7,8-dihydroguanosine 5'-triphosphate + 5'-deoxyadenosine + L-methionine + A + H(+) [RHEA:49576]
  Cofactors: [4Fe-4S] cluster
  Evidence for the pathway: by sequence model
Member: Probable cyclic pyranopterin monophosphate synthase, gene moaC (TK0354), UniProt Q5JCX1, EC 4.6.1.17
  (8S)-3',8-cyclo-7,8-dihydroguanosine 5'-triphosphate = cyclic pyranopterin phosphate + diphosphate [RHEA:49580]
  Evidence for the pathway: by sequence model
